IKZF4
Organism: Homo sapiens

Complexes listed under this subunit:
NRG1-IKZF4 complex: NRG1, IKZF4 [CORUM, Compleat; PMID 15494726]